Dietary-derived vitamin B12 protects Caenorhabditis elegans from thiol-reducing agents
Dietary-derived vitamin B12 protects Caenorhabditis elegans from thiol-reducing agents. Alan D. Winter, et al. BMC Biol. 2022;20:228. PMC9548181, F1

Model for the role of RIPS-1 methyltransferase in the mitochondrial and cytosolic vitamin B12-dependent pathways. Adenosyl cobalamin (B12) is required in the conversion of TCA cycle-dependent propionyl-CoA to succinyl-CoA. This process includes the isomerisation of d-methylmalonyl-CoA to l-methylmalonyl-CoA and is catalysed by the enzyme methylmalonyl-CoA epimerase (MCE-1), followed by the B12-dependent methyl malonyl-CoA mutase (MMCM-1) conversion to succinyl-CoA that feeds directly into the TCA cycle. In conditions where B12 is depleted or MCE-1 or MMCM-1 are disrupted, this pathway is interrupted and propionyl-CoA is converted into toxic propionate (and the acdh-1prom::GFP marker is induced). Methyl cobalamin (vitamin B12) is also required for the folate and methionine cycles in the cytosol by acting as an essential co-factor for the methyltetrahydrofolate-homocysteine methyltransferase (methionine synthetase) enzyme (METR-1). This enzyme demethylates methyl tetrahydrofolate (methyl THF) to tetrahydrofolate (THF) in the folate cycle and methylates homocysteine to methionine in the methionine cycle. Methionine can be further converted to S-adenosyl methionine (SAM) then gets demethylated to S-adenosyl homocysteine (SAH). This demethylation reaction is a major source of methyl groups that is catalysed by S-adenosyl methionine methyltransferases including RIPS-1. The final step of the methionine cycle involves the conversion of SAH to homocysteine, which can ultimately feed into the TCA cycle via cystathionine, alpha-ketobutyrate, and propionyl-CoA. Thiol-reducing agents, including DTT, induce the S-adenosyl methionine methyltransferase RIPS-1. The vitamin B12-dependent reactions including methionine synthetase become rate-limiting, and in the absence of B12 supplementation, thiol-reducing agents cause developmental defects and lethality in C. elegans

Candidate Caenorhabditis elegans genes, from OCR of the figure and alias matching: mce-1, mmcm-1, metr-1, rips-1
